tRNA-Containing-N2-dimethylguanine-26 (cpd28563) in ModelSEED biochemistry

formula C12H15N5O11P2R2, charge -2; SMILES *OP(=O)([O-])OC[C@H]1O[C@@H](n2cnc3c(=O)[nH]c(N(C)C)nc32)[C@H](O)[C@@H]1OP(=O)([O-])O*

Synonyms: an N2dimethylguanine26 in tRNA

MetaCyc tRNA-Containing-N2-dimethylguanine-26

Formed in:
- S-Adenosyl-L-methionine + tRNA-Containing-N2-Methylguanine-26 <=> S-Adenosyl-homocysteine + H+ + tRNA-Containing-N2-dimethylguanine-26 (rxn22834, EC 2.1.1.216)
- 2 S-Adenosyl-L-methionine + Guanine26-in-tRNA <=> 2 S-Adenosyl-homocysteine + 2 H+ + tRNA-Containing-N2-dimethylguanine-26 (rxn22835, EC 2.1.1.216)